The Phospholemman (PLM) Family (TC 1.A.27)

Transporter Classification Database family. Class 1: Channels/Pores; subclass 1.A: α-Type Channels. Superfamily: Phospholemman/SIMP/Viroporin (PSV) Superfamily.

The PLM family, a member of the Dysadherin or FXYD superfamily (Garty and Karlish 2006), includes mammalian phospholemmans of 8-10 kDa size. They span the membrane once with their N-termini outside. These proteins induce a hyperpolarization-activated chloride current in Xenopus oocytes. They are found in muscle and many body tissues and are targets of protein kinases A and C. Other possible members include the chloride-conductance inducer protein, Mat8, and Na+/K+-ATPase γ-subunit 'proteolipids.' These proteins are smaller, but of the same orientation in the membrane (see below). Four of the seven members of the FXYD protein family have been identified as specific regulators of the Na,K-ATPase, and FXYD3 decreases its apparent affinity for Na+ and K+ (Crambert et al. 2005). Hypertrophy, increased ejection fraction, and reduced Na-K-ATPase activity, particularly for one isoform, was observed for phospholemman-deficient mice (Jia et al. 2005).

PLM forms anion-selective channels when reconstituted in planar lipid bilayers. These channels display a linear current-voltage relationship, have a unitary conductance and are open most of the time at voltages between -70 and +70 mV. The PLM channel is permeable to both organic and inorganic anions including chloride, taurine, lactate, glutamate, isethionate, and gluconate. These channel proteins resemble cardiac γ-subunits of the Na+, K+-ATPase (FXYD) (TC #3.A.3.1). FXYDs appear to be a vertebrate innovation and an important site of hormonal action (Pirkmajer and Chibalin 2019).

Members of the FXYD family (FXYD1-12) regulate the Na+-K+-ATPase; phospholamban, sarcolipin, myoregulin, and DWORF regulate the sarco-endoplasmic reticulum Ca2+-ATPase (SERCA) (Pirkmajer et al. 2017); FXYD5, a member of the FXYD family of single spanning type I membrane proteins (also called FXYD-containing ion transporter regulator 5) interacts with and regulates ion channels and the Na+,K+-ATPase (Lubarski et al., 2005). The same is true for at least 5 other FXYD proteins including FXYD1. These proteins are members of the dysadherin or FXYD superfamily of ion channels and ion channel regulators (Lifshitz et al., 2006). The cytoplasmic tail of PLM interacts with the intracellular loop of the cardiac Na+/Ca2+ exchanger (Wang et al., 2006). PLM coordinately regulates the cardiac Na+/Ca2+ exchanger and the Na+,K+-ATPase (Cheung et al. 2013). For this reason, TC Family 1.A.27 could also be listed under subfamily 8.A. FXYD proteins and sodium pump regulatory mechanisms have been reviewed (Yap et al. 2021).

A mutation in the human FXYD2 polypeptide (Na-K-ATPase gamma subunit) that changes a conserved transmembrane glycine to arginine is linked to dominant renal hypomagnesemia. Xenopus laevis oocytes injected with wild-type FXYD2 or the mutant G41R cRNAs expressed large nonselective ion currents. However, in contrast to the wild-type FXYD2 currents, inward rectifying cation currents were induced by hyperpolarization pulses in oocytes expressing the G41R mutant. Injection of EDTA into the oocyte removed inward rectification in the oocytes expressing the mutant, but did not alter the nonlinear current-voltage relationship of the wild-type FXYD2 pseudo-steady-state currents. Extracellular divalent ions, Ca2+ and Ba2+, and trivalent cations, La3+, blocked both the wild-type and mutant FXYD2 currents. Site-directed mutagenesis of G41 demonstrated that a positive charge at this site is required for the inward rectification. When the wild-type FXYD2 was expressed in Madin-Darby canine kidney cells, the cells in the presence of a large apical-to-basolateral Mg2+ gradient and at negative potentials had an increase in transepithelial current compared with cells expressing the G41R mutant or control transfected cells. Moreover, this current was inhibited by extracellular Ba2+ at the basolateral surface. These results suggest that FXYD2 can mediate basolateral extrusion of magnesium from cultured renal epithelial cells (Sha et al. 2008).

PLM is a 72-amino acid protein consisting of the signature PFXYD motif in the extracellular N terminus, a single transmembrane (TM) domain, and a C-terminal cytoplasmic tail containing three phosphorylation sites. In the heart, PLM co-localizes and co-immunoprecipitates with the Na+-K+-ATPase, the Na+/Ca2+ exchanger, and an L-type Ca2+ channel. The TM domain of PLM interacts with TM9 of the α-subunit of Na+-K+-ATPase, while its cytoplasmic tail interacts with two small regions (spanning residues 248-252 and 300-304) of the proximal intracellular loop of the Na+/Ca2+ exchanger. Under stress, catecholamine stimulation phosphorylates PLM at serine(68), resulting in relief of inhibition of the Na+-K+-ATPase by decreasing the Km for Na+ and increasing the Vmax, and simultaneously inhibiting the Na+/Ca2+ exchanger. Enhanced Na+-K+-ATPase activity lowers the intracellular Na+, thereby minimizing Ca2+ overload and risks of arrhythmias. Inhibition of Na+/Ca2+ exchanger reduces Ca2+ efflux, thereby preserving contractility. Thus, the coordinated actions of PLM during stress serve to minimize arrhythmogenesis and maintain inotropy.

Many members of the FXYD superfamily have been characterized. FXYD5 is of 178 aas and has N-terminal (residues 7-24) and C-terminal (residues 146-162) hydrophobic regions. These proteins display a short region (130-167) with striking sequence similarity (50% identity) to established members of the PLM family. Since the region of sequence similarity includes a transmembrane domain, these auxiliary proteins may have anion-selective channel activity. Mutations in ATP1A3 (TC# 3.A.3.1.1) and FXYD genes (this family) can cause childhood-onset schizophrenia (Chaumette et al. 2020).

The generalized transport reaction catalyzed by PLM and Mat8 is:

Anions (out) Anions (in).